Lipopolysaccharide biosynthesis in Salmonella gallinarum (strain 287/91 / NCTC 13346)

Class: Bacterial outer membrane biogenesis

Member: Bifunctional polymyxin resistance protein ArnA, gene arnA (SG2328), UniProt B5RCC4, EC 2.1.2.13, 1.1.1.305
  UDP-alpha-D-glucuronate + NAD(+) = UDP-beta-L-threo-pentopyranos-4-ulose + CO2 + NADH [RHEA:24702]
  UDP-4-amino-4-deoxy-beta-L-arabinose + (6R)-10-formyltetrahydrofolate = UDP-4-deoxy-4-formamido-beta-L-arabinose + (6S)-5,6,7,8-tetrahydrofolate + H(+) [RHEA:24706]
  Function: Bifunctional enzyme that catalyzes the oxidative decarboxylation of UDP-glucuronic acid (UDP-GlcUA) to UDP-4-keto-arabinose (UDP-Ara4O) and the addition of a formyl group to UDP-4-amino-4-deoxy-L-arabinose (UDP-L-Ara4N) to form UDP-L-4-formamido-arabinose (UDP-L-Ara4FN). The modified arabinose is attached to lipid A and is required for resistance to polymyxin and cationic antimicrobial peptides.
  Evidence for the pathway: by sequence model
Member: UDP-4-amino-4-deoxy-L-arabinose--oxoglutarate aminotransferase, gene arnB (SG2326), UniProt B5RCC2, EC 2.6.1.87
  UDP-4-amino-4-deoxy-beta-L-arabinose + 2-oxoglutarate = UDP-beta-L-threo-pentopyranos-4-ulose + L-glutamate [RHEA:24710]
  Cofactors: pyridoxal 5'-phosphate
  Function: Catalyzes the conversion of UDP-4-keto-arabinose (UDP-Ara4O) to UDP-4-amino-4-deoxy-L-arabinose (UDP-L-Ara4N). The modified arabinose is attached to lipid A and is required for resistance to polymyxin and cationic antimicrobial peptides.
  Evidence for the pathway: by sequence model
Member: Undecaprenyl-phosphate 4-deoxy-4-formamido-L-arabinose transferase, gene arnC (SG2327), UniProt B5RCC3, EC 2.4.2.53
  UDP-4-deoxy-4-formamido-beta-L-arabinose + di-trans,octa-cis-undecaprenyl phosphate = 4-deoxy-4-formamido-alpha-L-arabinopyranosyl di-trans,octa-cis-undecaprenyl phosphate + UDP [RHEA:27722]
  Location: Cell inner membrane; Multi-pass membrane protein
  Evidence for the pathway: by sequence model
Member: Probable 4-deoxy-4-formamido-L-arabinose-phosphoundecaprenol deformylase ArnD, gene arnD (SG2329), UniProt B5RCC5, EC 3.5.1.n3
  4-deoxy-4-formamido-alpha-L-arabinopyranosyl di-trans,octa-cis-undecaprenyl phosphate + H2O = 4-amino-4-deoxy-alpha-L-arabinopyranosyl di-trans,octa-cis-undecaprenyl phosphate + formate [RHEA:27734]
  Evidence for the pathway: by sequence model
Member: Probable 4-amino-4-deoxy-L-arabinose-phosphoundecaprenol flippase subunit ArnE, gene arnE (SG2331), UniProt B5RCC7
  Location: Cell inner membrane; Multi-pass membrane protein
  Function: Translocates 4-amino-4-deoxy-L-arabinose-phosphoundecaprenol (alpha-L-Ara4N-phosphoundecaprenol) from the cytoplasmic to the periplasmic side of the inner membrane.
  Evidence for the pathway: by sequence model
Member: Probable 4-amino-4-deoxy-L-arabinose-phosphoundecaprenol flippase subunit ArnF, gene arnF (SG2332), UniProt B5RCC8
  Location: Cell inner membrane; Multi-pass membrane protein
  Function: Translocates 4-amino-4-deoxy-L-arabinose-phosphoundecaprenol (alpha-L-Ara4N-phosphoundecaprenol) from the cytoplasmic to the periplasmic side of the inner membrane.
  Evidence for the pathway: by sequence model
Member: 2-dehydro-3-deoxyphosphooctonate aldolase, gene kdsA (SG1345), UniProt B5R6I4, EC 2.5.1.55
  D-arabinose 5-phosphate + phosphoenolpyruvate + H2O = 3-deoxy-alpha-D-manno-2-octulosonate-8-phosphate + phosphate [RHEA:14053]
  Location: Cytoplasm
  Evidence for the pathway: by sequence model
Member: 3-deoxy-manno-octulosonate cytidylyltransferase, gene kdsB (SG0930), UniProt B5R8K5, EC 2.7.7.38
  3-deoxy-alpha-D-manno-oct-2-ulosonate + CTP = CMP-3-deoxy-beta-D-manno-octulosonate + diphosphate [RHEA:23448]
  Location: Cytoplasm
  Evidence for the pathway: by sequence model
